Relations of Homo sapiens DUSP5 in HumanCyc, through Pathway Commons
The pairs below are inferred automatically from reactions and complexes. Any citations are for those, not for the pair itself.

DUSP5 catalyses a step that precedes the step catalysed by GALNT1 [PMID 7592619, 8690719]; GALNT10; GALNT11; GALNT12; GALNT13; GALNT14; GALNT15; GALNT16; GALNT17; GALNT18; GALNT2; GALNT3; GALNT4; GALNT5; GALNT6; GALNT7; GALNT8; GALNT9; GALNTL6; OGT [PMID 2137449]; SELENOO [PMID 30270044]; TPST1 [PMID 9501187]; TPST2.